Organism: Shewanella sp MR-4
Source: RegPrecise 3
Regulator type: Transcription factor
Regulation mode: activator
Size: 1 genes in 1 operons
Method: comparative genomics reconstruction; positions are relative to the first gene's start codon

Regulated operons:
- pcaC. Site: CTTAGAGTGAACTCTAAG at -57 (score 6.8). Genes: pcaC (Shewmr4_0089): 4-carboxymuconolactone decarboxylase (EC 4.1.1.44).

Regulon: NmlR regulon
Biological process: Carbonyl stress response
Effector: Diamide
Regulator family: MerR
Regulator locus tag: Shewmr4_0088
Regulog: NmlR - Shewanellaceae
